Pathway figure: Highlights of key changes in cell cycle, differentiation, and metabolism-related transcripts
Paper: Expression profiling reveals altered satellite cell numbers and glycolytic enzyme transcription in nemaline myopathy muscle. Despina Sanoudou, et al. Proc Natl Acad Sci U S A. 2003 Apr 15;100(8):4666-4671. PMC153613, Figure 4
Possible Homo sapiens genes, matched automatically to the figure's text: BCL6, CCND2, CDK4, DUSP3, RPS6KA3, MAPK9, NFATC3

Caption: Highlights of key changes in cell cycle, differentiation, and metabolism-related transcripts. (A) Representative steps from pathways involved in cell cycle regulation and myogenesis. Significantly underexpressed (in red) and overexpressed (in green) genes were identified by using fold and t test analysis (Table 3). The CCND2/CDK4 pathway seems to be overall promoted, whereas the c-Fos and c-Jun pathways appear inhibited at the transcriptional level. Myogenesis-related genes are underexpressed. (B) Overall underexpression of key enzymes from the glucose and glycogen metabolic pathways (Table 3).
